Organism: Bos taurus
Type: enzyme
EC: 2.3.2.23, 2.3.2.24
General function: Involved in ATP binding
Specific function: Accepts ubiquitin from the E1 complex and catalyzes its covalent attachment to other proteins. E2 ubiquitin conjugating enzyme that transfers ubiquitin to MAEA, a core component of the CTLH E3 ubiquitin-protein ligase complex. In vitro catalyzes 'Lys-11'- and 'Lys-48'-linked polyubiquitination. Capable, in vitro, to ubiquitinate histone H2A.

## Associated metabolites
L-Lysine

## Pathways
Protein modification; Protein ubiquitination

Protein: Ubiquitin-conjugating enzyme E2 H (gene UBE2H, UniProt Q32LN1, BMDBP00973)